MNXR145937: All trans Pentaprenyl diphosphate transport mitochondrial

Reaction: All trans Pentaprenyl diphosphate (MNXM732670) [side 1] = All trans Pentaprenyl diphosphate (MNXM732670) [side 2]
Mass and charge balanced. Transport between compartments.

The same reaction in each source database:
- BiGG PENDPtm (All trans Pentaprenyl diphosphate transport mitochondrial): All trans Pentaprenyl diphosphate C25H41O7P2 [mitochondrion] = All trans Pentaprenyl diphosphate C25H41O7P2 [cytosol]
